Reaction: 3-mercaptolactic acid-cysteine disulfide (MNXM10053) + NADH (MNXM10) + H(+) (MNXM1) = L-cysteine (MNXM738068) + 3-mercaptolactic acid (MNXM739426) + NAD(+) (MNXM8)
Mass and charge balanced.
Compounds:
- 3-mercaptolactic acid-cysteine disulfide (MNXM10053; chebi:140723), C6H11NO5S2, charge 0, SMILES N[C@@H](CSSCC(O)C(=O)O)C(=O)O
- NADH (MNXM10; chebi:57945), C21H27N7O14P2, charge -2, SMILES NC(=O)C1=CN([C@@H]2O[C@H](COP(=O)([O-])OP(=O)([O-])OC[C@H]3O[C@@H](N4C=NC5=C4N=CN=C5N)[C@H](O)[C@@H]3O)[C@@H](O)[C@H]2O)C=CC1
- H(+) (MNXM1; mnx:PROTON), H, charge 1, SMILES [H+]
- L-cysteine (MNXM738068; chebi:35235), C3H7NO2S, charge 0, SMILES [NH3+][C@@H](CS)C(=O)[O-]
- 3-mercaptolactic acid (MNXM739426; chebi:28580), C3H6O3S, charge 0, SMILES O=C(O)[C@@H](O)CS
- NAD(+) (MNXM8; chebi:57540), C21H26N7O14P2, charge -1, SMILES NC(=O)C1=CC=C[N+]([C@@H]2O[C@H](COP(=O)([O-])OP(=O)([O-])OC[C@H]3O[C@@H](N4C=NC5=C4N=CN=C5N)[C@H](O)[C@@H]3O)[C@@H](O)[C@H]2O)=C1

The same reaction in each source database:
- BiGG: H+ + Nicotinamide adenine dinucleotide - reduced + 3-mercaptolactate-cysteine disulfide = L-Cysteine + Nicotinamide adenine dinucleotide + 3-Mercaptolactate
- VMH: Nicotinamide adenine dinucleotide + L-cysteine + 3-Mercaptolactate => h + Nicotinamide adenine dinucleotide - reduced + 3-mercaptolactate-cysteine disulfide

Names: 3-mercaptolactate:cysteine reductase

Source identifiers: BiGG MCLACCYSR, VMH MCLACCYSR
MetaNetX MNXR101418
